(6E,8Z,11Z,14Z)-(5s)-5-hydroperoxycosa-6,8,11,14-tetraenoate (cpd22199) in ModelSEED biochemistry

formula C20H31O4, charge -1, mass 336.0; SMILES CCCCC/C=C\C/C=C\C/C=C\C=C\[C@H](CCCC(=O)[O-])OO; InChIKey JNUUNUQHXIOFDA-JGKLHWIESA-M

Synonyms: (5S)-HpETE; (5S)-HPETE

MetaCyc 6E8Z11Z14Z-5S-5-HYDROPEROXYCOSA-6

Formed in:
- O2 + Arachidonate => (6E,8Z,11Z,14Z)-(5s)-5-hydroperoxycosa-6,8,11,14-tetraenoate (rxn19176)
- H2O + 5-HETE => 2 GSH + (6E,8Z,11Z,14Z)-(5s)-5-hydroperoxycosa-6,8,11,14-tetraenoate (rxn60141)
Consumed in:
- (6E,8Z,11Z,14Z)-(5s)-5-hydroperoxycosa-6,8,11,14-tetraenoate => H2O + LTA4 (rxn25054)